Pathway figure: A Novel Hypothesis: Regulatory B Lymphocytes Shape Outcome from Experimental Stroke
Paper: A Novel Hypothesis: Regulatory B Lymphocytes Shape Outcome from Experimental Stroke. Halina Offner, et al. Transl Stroke Res. 2012 Sep 1;3(3):324-330. PMC3501272, F6
Candidate Homo sapiens genes, from OCR of the figure and alias matching: PDCD1LG2, TNF, PDCD1, CD274, IL1B, IL10

Caption: MCAO causes increased secretion of IL-10 and enhanced expression of PD-L1 and PD-L2 by peripheral B cells. When these B-cells are attracted to the growing infarct, they cross the blood brain barrier and inhibit activation.
